Organism: Mycosarcoma maydis (Corn smut fungus) (Ustilago maydis)

Sub-pathway: quinolinate from L-kynurenine
Step 1 of 3: Kynurenine 3-monooxygenase, gene BNA4, UniProt Q4P0N0, EC 1.14.13.9
  L-kynurenine + NADPH + O2 + H(+) = 3-hydroxy-L-kynurenine + NADP(+) + H2O [RHEA:20545]
  Cofactors: FAD
  Location: Mitochondrion outer membrane
  Evidence for the pathway: by sequence model
Step 3 of 3: 3-hydroxyanthranilate 3,4-dioxygenase, gene BNA1, UniProt Q4P2Q7, EC 1.13.11.6
  3-hydroxyanthranilate + O2 = (2Z,4Z)-2-amino-3-carboxymuconate 6-semialdehyde [RHEA:17953]
  Cofactors: Fe(2+)
  Location: Cytoplasm
  Function: Catalyzes the oxidative ring opening of 3-hydroxyanthranilate to 2-amino-3-carboxymuconate semialdehyde, which spontaneously cyclizes to quinolinate.
  Evidence for the pathway: by sequence model

Pathway: NAD(+) biosynthesis (cofactor biosynthesis) in Mycosarcoma maydis (Corn smut fungus) (Ustilago maydis).
